# L-fucose:NAD+ 1-oxidoreductase
KEGG reaction R08926

Equation:
L-Fucose + NAD+ <=> L-Fucono-1,5-lactone + NADH + H+

Compounds:
* NAD+ (C00003, C21H28N7O14P2)
* NADH (C00004, C21H29N7O14P2)
* H+ (C00080, H)
* L-Fucose (C01019, C6H12O5)
* L-Fucono-1,5-lactone (C18028, C6H10O5)

Substrate-product pairs:
* NAD+ / NADH (RC00001)
* L-Fucose / L-Fucono-1,5-lactone (RC00066)

Pathways:
* Fructose and mannose metabolism (map00051)
* Metabolic pathways (map01100)
* Microbial metabolism in diverse environments (map01120)

Enzymes:
* D-threo-aldose 1-dehydrogenase (EC 1.1.1.122)

Orthologs:
* D-threo-aldose 1-dehydrogenase (K00064)
* D-threo-aldose 1-dehydrogenase (HSD17B14, K28472): human HSD17B14
